JNK pathway
COVID-19 Disease Map. Organism: Homo sapiens.

Author: Dr. Daniela Boernigen, University Hospital Hamburg Eppendorf (UKE), Hamburg, Germany Description: JNK pathway activation during SARS-CoV infection

Reactions and influences:
- MAP2K7 [cell] => MAP2K7 {phosphorylated} [cell] (stimulated by MAP3K9 {phosphorylated}:MAP3K10 {phosphorylated}:MAP3K11 {phosphorylated} [cell], SARS-CoV-1 proteins (N (SARS):ORF3a (SARS):ORF3b (SARS):ORF6 (SARS):ORF7a (SARS):S (SARS)) [extracellular region]; PMID 31226023)
- MAP3K9:MAP3K10:MAP3K11 [cell] => MAP3K9 {phosphorylated}:MAP3K10 {phosphorylated}:MAP3K11 {phosphorylated} [cell] (stimulated by SARS-CoV-1 proteins (N (SARS):ORF3a (SARS):ORF3b (SARS):ORF6 (SARS):ORF7a (SARS):S (SARS)) [extracellular region]; PMID 31226023)
- MAP3K1:MAP3K4 [cell] => MAP3K4 {phosphorylated}:MAP3K1 {phosphorylated} [cell] (stimulated by SARS-CoV-1 proteins (N (SARS):ORF3a (SARS):ORF3b (SARS):ORF6 (SARS):ORF7a (SARS):S (SARS)) [extracellular region]; PMID 31226023)
- MAP2K4 [cell] => MAP2K4 {phosphorylated} [cell] (stimulated by MAP3K4 {phosphorylated}:MAP3K1 {phosphorylated} [cell], SARS-CoV-1 proteins (N (SARS):ORF3a (SARS):ORF3b (SARS):ORF6 (SARS):ORF7a (SARS):S (SARS)) [extracellular region]; PMID 31226023)
- JNK (MAPK8:MAPK9:MAPK10) [cell] => JNK (MAPK8 {phosphorylated}:MAPK9 {phosphorylated}:MAPK10 {phosphorylated}) [cell] (stimulated by MAP2K4 {phosphorylated} [cell], MAP2K7 {phosphorylated} [cell], ORF7a (SARS) [extracellular region], ORF3a (SARS) [extracellular region]; PMID 17141229)
- ATF2 [cell] => ATF2 {phosphorylated} [cell] (stimulated by JNK (MAPK8 {phosphorylated}:MAPK9 {phosphorylated}:MAPK10 {phosphorylated}) [cell]; PMID 7824938)
- TP53 [cell] => TP53 {phosphorylated} [cell] (stimulated by JNK (MAPK8 {phosphorylated}:MAPK9 {phosphorylated}:MAPK10 {phosphorylated}) [cell]; PMID 9724739)
- BCL2 [mitochondrion] => BCL2 {phosphorylated} [mitochondrion] (stimulated by JNK (MAPK8 {phosphorylated}:MAPK9 {phosphorylated}:MAPK10 {phosphorylated}) [cell]; PMID 10567572)
- AP-1 (JUN:JUND) [nucleus] => AP-1 (JUN {phosphorylated}:JUND {phosphorylated}) [nucleus] (stimulated by JNK (MAPK8 {phosphorylated}:MAPK9 {phosphorylated}:MAPK10 {phosphorylated}) [cell], ORF3b (SARS) [extracellular region]; PMID 21561061)
- ATF2 {phosphorylated} [cell] triggers Interferon 1 pathway [cell] (PMID 36857806)
- TP53 {phosphorylated} [cell] triggers TP53 signalling [cell] (PMID 9724739)
- BCL2 {phosphorylated} [mitochondrion] triggers autophagy [cell] (PMID 31226023)
- BCL2 {phosphorylated} [mitochondrion] inhibits apoptosis [cell] (PMID 31226023)
- AP-1 (JUN {phosphorylated}:JUND {phosphorylated}) [nucleus] triggers innate Immunity [cell] (PMID 31226023)
- JNK (MAPK8:MAPK9:MAPK10) [cell] => JNK (MAPK8 {phosphorylated}:MAPK9 {phosphorylated}:MAPK10 {phosphorylated}) [cell] (stimulated by S (SARS) [extracellular region]; PMID 17267381)

Genes: MAPK8, MAPK9, MAPK10, MAP3K4, MAP3K1, MAP3K9, MAP3K10, MAP3K11, JUN, JUND, BCL2, MAP2K4, MAP2K7, ATF2, TP53

Outcomes and processes: TP53 signalling, Interferon 1 pathway, apoptosis, autophagy, innate Immunity